Terpenoid biosynthesis in Archangium violaceum (strain Cb vi76) (Cystobacter violaceus (strain Cb vi76))

Class: Secondary metabolite biosynthesis

Member: (R)-axinyssene synthase, gene cysTC2, UniProt A0A084SQV5, EC 4.2.3.209
  (2E,6E,10E)-geranylgeranyl diphosphate => (R)-axinyssene + diphosphate [RHEA:75179] PMID:28371074
  Cofactors: Mg(2+)
  Location: Membrane; Multi-pass membrane protein
  Evidence for the pathway: curator inference (PMID:28371074)
